LINC00518 (Homo sapiens): relations recorded in Comparative Toxicogenomics Database

LINC00518 is affected by benzo[e]pyrene [PMID 30157460]; methapyrilene [PMID 30157460]; permethrin [PMID 37047231].